Type: protein
Organism: Homo sapiens

Curated causal relations that act on it:
- MAPK1 (Mitogen-activated protein kinase 1) acts, with unknown effect, on [this protein] by phosphorylation at Ser5110 (KAEAPLPsPKLEGEL), Ser216 (PSGSGAAsPTGSAVD), Ser5099 (DVEFDIKsPKFKAEA), Thr694 (LPDMSVKtPKISMPD), Thr5794 (REFSGPStPTGTLEF).
  Evidence (PMID 22028470; Mus musculus): We have optimized a chemical genetic system using analog-sensitive ERK2, a form of ERK2 engineered to use an analog of adenosine 5'-triphosphate (ATP), to tag and isolate ERK2 substrates in vitro. This approach identified 80 proteins phosphorylated by ERK2, 13 of which are known ERK2 substrates. With this improved methodology, we detected 98 sites directly phosphorylated by ERK2 on 80 proteins from NIH 3T3-L1 fibroblasts. Thirteen of these proteins are known substrates and the rest represent previously unknown kinase/substrate interactions. (table1)

Regulated entity: AHNAK
Identifier: Q09666
Protein name: Neuroblast differentiation-associated protein AHNAK